EC 2.4.1.387: isomaltosyltransferase (BRENDA)
MetaCyc pathways: cyclobis-(1rarr6)-alpha-nigerosyl biosynthesis

Protein in Sporosarcina globispora: ctsY (Q8RQV0) [Aga 2002]; studied in [Nishimoto 2002, Watanabe 2005, Aga 2004]; ctsY (Q84IQ3) [Aga 2003]
Natural substrates and products in Sporosarcina globispora: 2 alpha-isomaltosyl-(1->4)-maltotriose -> alpha-isomaltosyl-(1->3)-alpha-isomaltosyl-(1->4)-maltotriose + maltotriose [Aga 2002]; alpha-isomaltosyl-(1->3)-alpha-isomaltosyl-(1->4)-maltotriose -> cyclobis-(1->6)-alpha-nigerosyl + maltotriose [Aga 2002]
Substrates and products in Sporosarcina globispora: 2 isomaltosyl-alpha-1,4-glucan -> isomaltosyl-alpha-1,3-isomaltosyl-alpha-1,4-glucan + maltotriose [Aga 2002]; alpha-1,4-glucan -> isomaltosyl-alpha-1,4-glucan [Aga 2002]; glycogen -> cyclo-[(->6)-alpha-D-Glcp-(1->3)-alpha-D-Glcp-(1->6)-alpha-D-Glcp-(1->3)-alpha-D-Glcp-(1->)] [Aga 2002]; maltopentaose -> cyclo-[(->6)-alpha-D-Glcp-(1->3)-alpha-D-Glcp-(1->6)-alpha-D-Glcp-(1->3)-alpha-D-Glcp-(1->)] [Aga 2002]; alpha-(3)3-isomaltosyl panose -> ? (high activity) [Nishimoto 2002]; alpha-(4)3-isomaltosyl panose -> ? (low activity) [Nishimoto 2002]; alpha-isomaltosyl beta-panoside -> ? (low activity) [Nishimoto 2002]; alpha-isomaltosyl-(1->3)-alpha-isomaltosyl-maltooligosaccharide -> cyclic tetrasaccharide + maltooligosaccharide [Nishimoto 2002]; alpha-isomaltosyl-(1->4)-glucose -> ? (high activity) [Nishimoto 2002]; alpha-isomaltosyl-(1->4)-maltose -> ? (high activity) [Nishimoto 2002]; alpha-isomaltosyl-(1->4)-maltotetraose -> ? (high activity) [Nishimoto 2002]; alpha-isomaltosyl-(1->4)-maltotriose -> ? (high activity) [Nishimoto 2002]; alpha-isomaltosyl-maltooligosaccharide -> alpha-isomaltosyl-(1->3)-alpha-isomaltosyl-maltooligosaccharide + ? [Nishimoto 2002]; cyclo[->6]-alpha-D-glucopyranosyl-(1->3)-alpha-D-glucopyranosyl-(1->6)-alpha-D-glucopyranosyl-(1->3)-alpha-D-glucopyranosyl-(1->) -> ? (very low activity) [Nishimoto 2002]; no activity with methyl alpha-glucoside, methyl beta-glucoside, trehalose, kojibiose, nigerose, maltose, maltitol, maltotriose, maltotriitol, maltotetraose, maltopentaose, isopanose, isomaltose, neotrehalose, cellobiose, gentibiose, sucrose, erlose, alpha-maltosyl alpha-glucoside, alpha-isomaltosyl alpha-glucoside, alpha-isomaltotriosyl alpha-glucoside, alpha-isomaltosyl-(1->4)-sorbitol, alpha-isomaltosyl-(1->6)-glucose, alpha-cyclodextrin, beta-cyclodextrin, and gamma-cyclodextrin [Nishimoto 2002]; isomaltosyl-alpha-(1->3)-glucosyl-alpha-(1->4)-isomaltosyl-alpha-(1->4)-glucan -> cyclo-[(->6)-alpha-D-Glcp-(1->3)-alpha-D-Glcp-(1->6)-alpha-D-Glcp-(1->3)-alpha-D-Glcp-(1->4)-alpha-D-Glcp-(1->)] + ? [Watanabe 2005]; isomaltosyl-alpha-(1->4)-glucan + glucosyl-alpha-(1->4)-isomaltosyl-alpha-(1->4)-glucan -> ? [Watanabe 2005]; cyclic tetrasaccharide + panose -> 3-O-alpha-isomaltosyl-cyclic tetrasaccharide (cyclic tetrasaccharide is cyclo-[(->6)-alpha-D-Glcp-(1->3)-alpha-D-Glcp-(1->6)-alpha-D-Glcp-(1->3)-alpha-D-Glcp-(1->)]) [Aga 2004]; isomaltosyl + 3-O-alpha-isomaltosyl-cyclic tetrasaccharide -> 3-O-alpha-isomaltosyl-3-O-alpha-isomaltosyl-cyclic tetrasaccharide [Aga 2004]
Substrates and products in Sporosarcina globispora: isomaltosyl + 4-O-alpha-glucosyl-cyclic tetrasaccharide -> 3-O-alpha-isomaltosyl-4-O-alpha-glucosyl-cyclic tetrasaccharide + 3-O-alpha-isomaltosyl-(4-O-alpha-glucosyl)-cyclic tetrasaccharide [Aga 2004]
Metals and ions in Sporosarcina globispora: Ca2+ (2 mM used in assay conditions) [Aga 2002]; divalent cations have no effect on the stability or activity of the enzyme [Nishimoto 2002]
Specific activity in Sporosarcina globispora: 0.167 µmol/min/mg (crude enzyme, at pH 6.0 and 35°C) [Nishimoto 2002]; 22.9 µmol/min/mg (after 137fold purification, at pH 6.0 and 35°C) [Nishimoto 2002]; 0.32 µmol/min/mg (culture supernatant, pH and temperature not specified in the publication) [Aga 2003]; 22.6 µmol/min/mg (after 70.6fold purification, pH and temperature not specified in the publication) [Aga 2003]
Subunits in Sporosarcina globispora: x * 120302, calculated from amino acid sequence [Aga 2002]; x * 102000, SDS-PAGE [Nishimoto 2002]; x * 112000, SDS-PAGE [Aga 2003]; x * 116392, calculated from amino acid sequence [Aga 2003]
pH optimum in Sporosarcina globispora: 6 [Nishimoto 2002]
pH range in Sporosarcina globispora: 6 (the enzyme is most active at pH 6.0-6.5) [Aga 2003]
Temperature optimum in Sporosarcina globispora: 50 °C [Nishimoto 2002, Aga 2003]
pI in Sporosarcina globispora: 4.2 (isoelectric focusing) [Aga 2003]
pH stability in Sporosarcina globispora: 4.5-9 (the enzyme is stable from pH 4.5 to 9.0 for 60 min) [Nishimoto 2002]; 4.5-10 (the enzyme is stable on the pH range of 4.5-10.0 in treatment at 4°C for 24h) [Aga 2003]
Thermal stability in Sporosarcina globispora: 40 °C (the enzyme is stable on being heated to 40°C for 60 min) [Nishimoto 2002]; 45 °C (the thermal stability of the enzyme is 45°C at pH 6.0 for 60 min) [Aga 2003]
Cloning in Sporosarcina globispora: expressed in Escherichia coli JM109 cells [Aga 2002]
Purification in Sporosarcina globispora: ammonium sulfate precipitation, Sephabeads column chromatography, butyl-Toyopearl column chromatography, and Sephacryl gel filtration [Nishimoto 2002]; ammonium sulfate precipitation, Sepabeads FP-DA13 column chromatography, and Sephacryl S-200 gel filtration, butyl-Toyopearl column chromatography, and SuperQ-Toyopearl 650C column chromatography [Aga 2003]
Names used in Sporosarcina globispora: alpha-1,3-isomaltosyltransferase [Aga 2002]; CtsY [Aga 2002]; CTS-producing enzyme [Nishimoto 2002]; IMT [Nishimoto 2002, Watanabe 2005, Aga 2003]; isomaltosyl transferase [Nishimoto 2002]; 3-alpha-isomaltosyltransferase [Watanabe 2005, Aga 2003, Aga 2004]

Protein in Sporosarcina globispora C11: ctsY (Q8RQV0) [Aga 2002]; studied in [Nishimoto 2002, Aga 2004]
Natural substrates and products in Sporosarcina globispora C11: 2 alpha-isomaltosyl-(1->4)-maltotriose -> alpha-isomaltosyl-(1->3)-alpha-isomaltosyl-(1->4)-maltotriose + maltotriose [Aga 2002]; alpha-isomaltosyl-(1->3)-alpha-isomaltosyl-(1->4)-maltotriose -> cyclobis-(1->6)-alpha-nigerosyl + maltotriose [Aga 2002]
Substrates and products in Sporosarcina globispora C11: 2 isomaltosyl-alpha-1,4-glucan -> isomaltosyl-alpha-1,3-isomaltosyl-alpha-1,4-glucan + maltotriose [Aga 2002]; alpha-1,4-glucan -> isomaltosyl-alpha-1,4-glucan [Aga 2002]; glycogen -> cyclo-[(->6)-alpha-D-Glcp-(1->3)-alpha-D-Glcp-(1->6)-alpha-D-Glcp-(1->3)-alpha-D-Glcp-(1->)] [Aga 2002]; alpha-(3)3-isomaltosyl panose -> ? (high activity) [Nishimoto 2002]; alpha-(4)3-isomaltosyl panose -> ? (low activity) [Nishimoto 2002]; alpha-isomaltosyl beta-panoside -> ? (low activity) [Nishimoto 2002]; alpha-isomaltosyl-(1->3)-alpha-isomaltosyl-maltooligosaccharide -> cyclic tetrasaccharide + maltooligosaccharide [Nishimoto 2002]; no activity with methyl alpha-glucoside, methyl beta-glucoside, trehalose, kojibiose, nigerose, maltose, maltitol, maltotriose, maltotriitol, maltotetraose, maltopentaose, isopanose, isomaltose, neotrehalose, cellobiose, gentibiose, sucrose, erlose, alpha-maltosyl alpha-glucoside, alpha-isomaltosyl alpha-glucoside, alpha-isomaltotriosyl alpha-glucoside, alpha-isomaltosyl-(1->4)-sorbitol, alpha-isomaltosyl-(1->6)-glucose, alpha-cyclodextrin, beta-cyclodextrin, and gamma-cyclodextrin [Nishimoto 2002]; cyclic tetrasaccharide + panose -> 3-O-alpha-isomaltosyl-cyclic tetrasaccharide (cyclic tetrasaccharide is cyclo-[(->6)-alpha-D-Glcp-(1->3)-alpha-D-Glcp-(1->6)-alpha-D-Glcp-(1->3)-alpha-D-Glcp-(1->)]) [Aga 2004]; isomaltosyl + 3-O-alpha-isomaltosyl-cyclic tetrasaccharide -> 3-O-alpha-isomaltosyl-3-O-alpha-isomaltosyl-cyclic tetrasaccharide [Aga 2004]; isomaltosyl + 4-O-alpha-glucosyl-cyclic tetrasaccharide -> 3-O-alpha-isomaltosyl-4-O-alpha-glucosyl-cyclic tetrasaccharide + 3-O-alpha-isomaltosyl-(4-O-alpha-glucosyl)-cyclic tetrasaccharide [Aga 2004]

Protein in Bacillus sp. NRRL B-21195: studied in [Kim 2003]
Natural substrates and products in Bacillus sp. NRRL B-21195: isomaltosyl maltooligosaccharide + an isomaltosyl residue -> alpha-isomaltosyl-(1->/3)-alpha-isomaltosyl-(1->/4)-maltooligosaccharide [Kim 2003]
Substrates and products in Bacillus sp. NRRL B-21195: 2 alpha-isomaltosyl-(1->4)-D-glucose -> cycloalternan + 2 D-glucose [Kim 2003]; 2 alpha-isomaltosyl-(1->4)-maltopentaose -> cycloalternan + 2 maltopentaose [Kim 2003]; 2 alpha-isomaltosyl-(1->4)-maltose -> cycloalternan + 2 maltose [Kim 2003]; 2 alpha-isomaltosyl-(1->4)-maltotetrase -> cycloalternan + 2 maltotetraose [Kim 2003]; 2 alpha-isomaltosyl-(1->4)-maltotriose -> cycloalternan + 2 maltotriose [Kim 2003]; 2 panose -> 2 D-glucose + ? [Kim 2003]
Specific activity in Bacillus sp. NRRL B-21195: 2.25 µmol/min/mg (purified enzyme, at pH 7.0 and 35°C) [Kim 2003]
Subunits in Bacillus sp. NRRL B-21195: x * 117000, SDS-PAGE [Kim 2003]
Purification in Bacillus sp. NRRL B-21195: ammonium sulfate precipitation, isomaltose-agarose column chromatography, DEAE Toyopearl 650S column chromatography, and MonoQ column chromatography [Kim 2003]
Names used in Bacillus sp. NRRL B-21195: alternanase [Kim 2003]; CAFE [Kim 2003]; cycloalternan-forming enzyme [Kim 2003]

Protein in Sporosarcina globispora N75: studied in [Watanabe 2005]; ctsY (Q84IQ3) [Aga 2003]
Substrates and products in Sporosarcina globispora N75: isomaltosyl-alpha-(1->3)-glucosyl-alpha-(1->4)-isomaltosyl-alpha-(1->4)-glucan -> cyclo-[(->6)-alpha-D-Glcp-(1->3)-alpha-D-Glcp-(1->6)-alpha-D-Glcp-(1->3)-alpha-D-Glcp-(1->4)-alpha-D-Glcp-(1->)] + ? [Watanabe 2005]; isomaltosyl-alpha-(1->4)-glucan + glucosyl-alpha-(1->4)-isomaltosyl-alpha-(1->4)-glucan -> ? [Watanabe 2005]

References:
[Aga 2002] Aga, H.; Maruta, K.; Yamamoto, T.; Kubota, M.; Fukuda, S.; Kurimoto, M.; Tsujisaka, Y. Cloning and sequencing of the genes encoding cyclic tetrasaccharide-synthesizing enzymes from Bacillus globisporus C11 (2002), Biosci. Biotechnol. Biochem., 66, 1057-1068 .
[Nishimoto 2002] Nishimoto, T.; Aga, H.; Mukai, K.; Hashimoto, T.; Watanabe, H.; Kubota, M.; Fukuda, S.; Kurimoto, M.; Tsujisaka, Y. Purification and characterization of glucosyltransferase and glucanotransferase involved in the production of cyclic tetrasaccharide in Bacillus globisporus C11 (2002), Biosci. Biotechnol. Biochem., 66, 1806-1818 .
[Kim 2003] Kim, Y.; Kitaoka, M.; Hayashi, K.; Kim, C.; Cote, G. A synergistic reaction mechanism of a cycloalternan-forming enzyme and a D-glucosyltransferase for the production of cycloalternan in Bacillus sp. NRRL B-21195 (2003), Carbohydr. Res., 338, 2213-2220 .
[Watanabe 2005] Watanabe, H.; Nishimoto, T.; Aga, H.; Kubota, M.; Fukuda, S.; Kurimoto, M.; Tsujisaka, Y. Enzymatic synthesis of a novel cyclic pentasaccharide consisting of alpha-D-glucopyranose with 6-alpha-glucosyltransferase and 3-alpha-isomaltosyltransferase (2005), Carbohydr. Res., 340, 1577-1582 .
[Aga 2003] Aga, H.; Nishimoto, T.; Kuniyoshi, M.; Maruta, K.; Yamashita, H.; Higashiyama, T.; Nakada, T.; Kubota, M.; Fukuda, S.; Kurimoto, M.; Tsujisaka, Y. 6-alpha-Glucosyltransferase and 3-alpha-isomaltosyltransferase from Bacillus globisporus N75 (2003), J. Biosci. Bioeng., 95, 215-224 .
[Aga 2004] Aga, H.; Higashiyama, T.; Watanabe, H.; Sonoda, T.; Yuen, R.; Nishimoto, T.; Kubota, M.; Fukuda, S.; Kurimoto, M.; Tsujisaka, Y. Enzymatic synthesis of glycosyl cyclic tetrasaccharide with 6-alpha-glucosyltransferase and 3-alpha-isomaltosyltransferase (2004), J. Biosci. Bioeng., 98, 287-292 .